# ACVR1C+ACVR2B+CFC1
Organism: Homo sapiens

Ligands in cell-cell communication lists:
1. NODAL (Nodal homolog): listed by CellChatDB (via LIANA), CellChatDB v2, CellPhoneDB v5, OmniPath ligrecextra; NODAL signalling; secreted signaling; KEGG: hsa04350; Signaling by NODAL; ligand-receptor; PMID 17287255, 15150278
2. GDF1 (Embryonic growth/differentiation factor 1): listed by CellChatDB (via LIANA), CellChatDB v2; NODAL signalling; secreted signaling; KEGG: hsa04350; PMID 17287255
3. GDF3 (Growth/differentiation factor 3): listed by CellChatDB (via LIANA), CellChatDB v2; NODAL signalling; secreted signaling; KEGG: hsa04350; PMID 17287255